Curated chemical-gene interactions, Comparative Toxicogenomics Database
Organism: Homo sapiens

The compound results in decreased expression of protein:
- AEBP1, GPX4, SLC7A11 (PMID 39617010)
- TYMS (PMID 39949800)

The compound results in decreased expression of mRNA:
- AEBP1 (PMID 39617010)

The compound results in increased expression of mRNA:
- MIR149 (PMID 39617010)

Interactions in context:
- AEBP1 protein inhibits the reaction [MIR149 mRNA promotes the reaction [the compound results in decreased expression of GPX4 protein]] (PMID 39617010)
- AEBP1 protein inhibits the reaction [MIR149 mRNA promotes the reaction [the compound results in decreased expression of SLC7A11 protein]] (PMID 39617010)
- [Dactinomycin co-treated with the compound] results in decreased stability of AEBP1 mRNA (PMID 39617010)
- MIR149 mRNA promotes the reaction [the compound results in decreased expression of AEBP1 protein] (PMID 39617010)
- MIR149 mRNA promotes the reaction [the compound results in decreased expression of GPX4 protein] (PMID 39617010)
- MIR149 mRNA promotes the reaction [the compound results in decreased expression of SLC7A11 protein] (PMID 39617010)

Effects on cell and tissue processes:
- the compound results in increased cell growth, in Neuroglia, Cell Line, Tumor (PMID 39617010)
- AEBP1 protein inhibits the reaction [[the compound affects cellular iron ion homeostasis] which results in increased abundance of Iron], in Neuroglia, Cell Line, Tumor (PMID 39617010)
- AEBP1 protein inhibits the reaction [MIR149 mRNA promotes the reaction [[the compound affects cellular iron ion homeostasis] which results in increased abundance of Iron]], in Neuroglia, Cell Line, Tumor (PMID 39617010)
- the compound affects cellular iron ion homeostasis, in Neuroglia, Cell Line, Tumor (PMID 39617010)
- [the compound affects cellular iron ion homeostasis] which results in increased abundance of Iron, in Neuroglia, Cell Line, Tumor (PMID 39617010)
- MIR149 mRNA promotes the reaction [[the compound affects cellular iron ion homeostasis] which results in increased abundance of Iron], in Neuroglia, Cell Line, Tumor (PMID 39617010)
- Acetylcysteine inhibits the reaction [the compound results in decreased cellular metabolic process], in Neuroglia, Cell Line, Tumor (PMID 39617010)
- AEBP1 protein inhibits the reaction [the compound results in decreased cellular metabolic process], in Neuroglia, Cell Line, Tumor (PMID 39617010)
- AEBP1 protein inhibits the reaction [MIR149 mRNA promotes the reaction [the compound results in decreased cellular metabolic process]], in Neuroglia, Cell Line, Tumor (PMID 39617010)
- the compound results in decreased cellular metabolic process, in Neuroglia, Cell Line, Tumor (PMID 39617010)
- erastin promotes the reaction [the compound results in decreased cellular metabolic process], in Neuroglia, Cell Line, Tumor (PMID 39617010)
- ferrostatin-1 inhibits the reaction [the compound results in decreased cellular metabolic process], in Neuroglia, Cell Line, Tumor (PMID 39617010)
- MIR149 mRNA promotes the reaction [the compound results in decreased cellular metabolic process], in Neuroglia, Cell Line, Tumor (PMID 39617010)
- RSL3 compound promotes the reaction [the compound results in decreased cellular metabolic process], in Neuroglia, Cell Line, Tumor (PMID 39617010)
- AEBP1 protein inhibits the reaction [[the compound results in increased lipid oxidation] which results in increased abundance of Malondialdehyde], in Neuroglia, Cell Line, Tumor (PMID 39617010)
- AEBP1 protein inhibits the reaction [MIR149 mRNA promotes the reaction [[the compound results in increased lipid oxidation] which results in increased abundance of Malondialdehyde]], in Neuroglia, Cell Line, Tumor (PMID 39617010)
- the compound results in increased lipid oxidation, in Neuroglia, Cell Line, Tumor (PMID 39617010)
- [the compound results in increased lipid oxidation] which results in increased abundance of Malondialdehyde, in Neuroglia, Cell Line, Tumor (PMID 39617010)
- MIR149 mRNA promotes the reaction [[the compound results in increased lipid oxidation] which results in increased abundance of Malondialdehyde], in Neuroglia, Cell Line, Tumor (PMID 39617010)
- [[Polystyrenes results in increased abundance of Microplastics] which affects metabolic process] which results in increased abundance of the compound, in Liver, Epithelial Cells, Cell Line, Transformed (PMID 38065500)
- the compound results in increased negative regulation of cell population proliferation, in Hep G2 Cells (PMID 39949800)
- the compound results in increased negative regulation of cell population proliferation, in Liver, Tumor Cells, Cultured (PMID 39949800)
- the compound results in increased reactive oxygen species metabolic process, in Neuroglia, Cell Line, Tumor (PMID 39617010)
- [the compound results in increased reactive oxygen species metabolic process] which results in increased abundance of Reactive Oxygen Species, in Neuroglia, Cell Line, Tumor (PMID 39617010)

Compound: arenobufagin (MeSH C055393)
